Caption: 5-fluorouracil is converted to three major active metabolites. (1) fluorodeoxyuridine monophosphate (FdUMP); (2) fluorodeoxyuridine triphosphate (FdUTP); and (3) fluorouridine triphosphate (FUTP). The main mechanism of 5-fluorouracil (5-FU) activation is conversion to fluorouridine monophosphate (FUMP) either directly by orotate phosphoribosyl transferase (OPRT), or indirectly via fluorouridine (FUR) through the sequential action of uridine phosphorylase and uridine kinase. FUMP is then phosphorylated to fluorouridine diphosphate (FUDP), which can be either further phosphorylated to the active metabolite fluorouridine triphosphate (FUTP), or converted to fluorodeoxyuridine diphosphate (FdUDP) by ribonucleotide reductase. In turn, FdUDP can either be phosphorylated or dephosphorylated to generate the active metabolites FdUTP and FdUMP, respectively. An alternative activation pathway involves the thymidine phosphorylase catalyzed conversion of 5-FU to 5-fluoro-2’-deoxyuridine (5-FUDR), which is then phosphorylated by thymidine kinase to the thymidylate synthase inhibitor, FdUMP. Dihydropyrimidine dehydrogenase (DPD)-mediated conversion of 5-FU to dihydrofluorouracil (DHFU) is the rate-limiting step of 5-FU catabolism in normal and tumour cells[].
Paper: Pharmacogenetics research on chemotherapy resistance in colorectal cancer over the last 20 years. Mariusz Panczyk. World J Gastroenterol. 2014 Aug 7;20(29):9775-9827. PMC4123365, F1
Pathway figure: 5-fluorouracil is converted to three major active metabolites
